Organism: Homo sapiens

Regulation collected from pathway and interaction resources:
- HNF4A (Hepatocyte nuclear factor 4-alpha) acts on [this gene product] [SPIKE; PMID 18395097]
- Transcription factors without a cited paper, each regulates transcription of [this gene product]: HNF4A [PAZAR, TFe, DoRothEA confidence A]
- Binding partners, no direction known: [this gene product] [DIP, HINT, IntAct, Lit-BM-17; PMID 16216576, 33784495]

Intercellular roles and location: intracellular, receptor

Target: TASP1
Identifier: Q9H6P5
Protein name: Threonine aspartase 1